# References for The Escherichia coli Mu Phage Portal Protein 9 (PPP9) Family (TC 1.W.9)

Grimaud, R. (1996). Bacteriophage Mu head assembly. Virology 217: 200-210.
Grimaud, R. and A. Toussaint. (1998). Assembly of both the head and tail of bacteriophage Mu is blocked in Escherichia coli groEL and groES mutants. J. Bacteriol. 180: 1148-1153.
Morgan, G.J., G.F. Hatfull, S. Casjens, and R.W. Hendrix. (2002). Bacteriophage Mu genome sequence: analysis and comparison with Mu-like prophages in Haemophilus, Neisseria and Deinococcus. J. Mol. Biol. 317: 337-359.